Curated chemical-gene interactions, Comparative Toxicogenomics Database
Organism: Homo sapiens

Effects on cell and tissue processes:
- [aristolochic acid I affects cellular metabolic process] which results in increased abundance of the compound, in Kidney, Cell Line (PMID 33212167)

Compound: citiolone (MeSH C000486)
